Transcription factor: Arid3b (AT-rich interaction domain 3B)
Species: Mus musculus
Database: TRRUST v2
Content: regulatory links found by sentence-based text mining and checked by hand

Activated targets (1):
- Igh (immunoglobulin heavy chain complex): PMID 21955986
